Olfr1014 (MGI:MGI:3030848)
Organism: Mus musculus
Type: Gene Ontology causal activity model

Annotated activities:
- Or9g8 acts causally upstream of or within G protein-coupled receptor signaling pathway [sequence alignment: PMID 14611657]
- Or9g8 acts causally upstream of or within sensory perception of smell [sequence alignment: PMID 14611657]
- Or9g8 has olfactory receptor activity [sequence alignment: PMID 14611657]
Other statements:
- Or9g8 (located in membrane) [sequence alignment: PMID 14611657]